Organism: Laribacter hongkongensis (strain HLHK9)

Sub-pathway: sulfite from sulfate
Step 1 of 3: Sulfate adenylyltransferase subunit 1, gene cysN (LHK_01695), UniProt C1D890, EC 2.7.7.4
  sulfate + ATP + H(+) = adenosine 5'-phosphosulfate + diphosphate [RHEA:18133]
  Function: With CysD forms the ATP sulfurylase (ATPS) that catalyzes the adenylation of sulfate producing adenosine 5'-phosphosulfate (APS) and diphosphate, the first enzymatic step in sulfur assimilation pathway. APS synthesis involves the formation of a high-energy phosphoric-sulfuric acid anhydride bond driven by GTP hydrolysis by CysN coupled to ATP hydrolysis by CysD.
  Evidence for the pathway: by sequence model

Pathway: hydrogen sulfide biosynthesis (sulfur metabolism) in Laribacter hongkongensis (strain HLHK9).
